Bopindolol Action Pathway
Source: PathBank, through Pathway Commons. Organism: Homo sapiens.
The pairs below are inferred automatically from reactions and complexes. Any citations are for those, not for the pair itself.

Network:
- Each of ABCC8, ABCC9, KCNA5, KCND3, KCNE1, KCNE2, KCNH2, KCNIP2, KCNJ11, KCNJ2, KCNJ3, KCNJ4, KCNJ5, KCNJ8, KCNK1, KCNQ1 catalyses a step that precedes the step catalysed by ATP1A1, ATP1A2, ATP1A3, ATP1A4, ATP1B1, ATP1B2, ATP1B3, FXYD2 [PMID 2430951, 2477373, 2559024, 2838329, 8798450, 8918259 and 64 more]; HCN4.
- Each of ALG10B, SNTA1, SNTB1, SNTB2 catalyses a step that precedes the step catalysed by ATP1A1, ATP1A2, ATP1A3, ATP1A4, ATP1B1, ATP1B2, ATP1B3, FXYD2, HCN4.
- Each of ATP1A1, ATP1A2, ATP1A3, ATP1A4, ATP1B1, ATP1B2, ATP1B3, FXYD2 catalyses a step that precedes the step catalysed by ABCC8, ABCC9, KCNA5, KCND3, KCNE1, KCNE2, KCNH2, KCNIP2, KCNJ11, KCNJ2, KCNJ3, KCNJ4, KCNJ5, KCNJ8, KCNK1, KCNQ1 [PMID 2430951, 2477373, 2559024, 2838329, 8798450, 8918259 and 64 more]; ALG10B, SNTA1, SNTB1, SNTB2; DLG1, SCN5A, SCNN1A, SCNN1B, SCNN1D, SCNN1G [PMID 1309946, 1325650, 2430951, 2477373, 2559024, 2838329 and 51 more]; SLC8A1 [PMID 1374913, 2430951, 2477373, 2559024, 2838329, 8021246 and 12 more].
- Each of CACNA1C, CACNA2D2, CACNB1, TRPV5 catalyses a step that precedes the step catalysed by RYR2; SLC8A1 [PMID 1309948, 1374913, 2457808, 2844759, 5961668, 6218823 and 54 more].
- Each of CACNA1G, CACNA1H catalyses a step that precedes the step catalysed by RYR2, SLC8A1.
- Each of DLG1, SCN5A, SCNN1A, SCNN1B, SCNN1D, SCNN1G catalyses a step that precedes the step catalysed by ATP1A1, ATP1A2, ATP1A3, ATP1A4, ATP1B1, ATP1B2, ATP1B3, FXYD2 [PMID 1309946, 1325650, 2430951, 2477373, 2559024, 2838329 and 51 more]; HCN4.
- HCN4 catalyses a step that precedes the step catalysed by ABCC8, ALG10B, DLG1, KCNA5, KCND3, KCNE1, KCNE2, KCNH2, KCNIP2, KCNJ2, KCNJ3, KCNJ4, KCNJ5, KCNJ8, KCNK1, KCNQ1, SCN5A, SCNN1A, SCNN1B, SCNN1D, SCNN1G, SLC8A1, SNTA1, SNTB1, SNTB2; ABCC9, KCNJ11 [PMID 9023774, 9230439, 9452476, 9831708, 10025409, 10219239 and 55 more].
- SLC8A1 catalyses a step that precedes the step catalysed by ATP1A1, ATP1A2, ATP1A3, ATP1A4, ATP1B1, ATP1B2, ATP1B3, FXYD2 [PMID 1374913, 2430951, 2477373, 2559024, 2838329, 8021246 and 12 more]; CACNA1C, CACNA2D2, CACNB1, TRPV5 [PMID 1309948, 1374913, 2457808, 2844759, 5961668, 6218823 and 54 more]; CACNA1G, CACNA1H, HCN4.
- Each of ABCC8, ABCC9, KCNA5, KCND3, KCNE1, KCNE2, KCNH2, KCNIP2, KCNJ11, KCNJ2, KCNJ3, KCNJ4, KCNJ5, KCNJ8, KCNK1, KCNQ1 controls transport of the chemical potassium(1+) [PMID 9023774, 9230439, 9452476, 9831708, 10025409, 10219239 and 51 more].
- Each of ALG10B, DLG1 controls transport of the chemical potassium(1+).
- Each of ATP1A1, ATP1A2, ATP1A3, ATP1A4, ATP1B1, ATP1B2, ATP1B3 controls transport of the chemical sodium(1+) [PMID 2430951, 2477373, 2559024, 2838329, 8798450, 8918259 and 7 more]; potassium(1+) [PMID 2430951, 2477373, 2559024, 2838329, 8798450, 8833915 and 10 more].
- Each of CACNA1C, CACNA2D2 controls transport of the chemical calcium(2+) [PMID 1309948, 2457808, 2844759, 5961668, 6218823, 7641683 and 63 more].
- Each of CACNA1G, CACNA1H controls transport of the chemical calcium(2+).
- Each of CACNB1, TRPV5 controls transport of the chemical calcium(2+) [PMID 1309948, 2457808, 2844759, 5961668, 6218823, 8107964 and 49 more].
- FXYD2 controls transport of the chemical potassium(1+), sodium(1+) [PMID 2430951, 2477373, 2559024, 2838329, 8798450, 8918259 and 7 more].
- HCN4 controls transport of the chemical sodium(1+); potassium(1+) [PMID 9023774, 9230439, 9452476, 9831708, 10025409, 10219239 and 51 more].
- RYR2 controls transport of the chemical calcium(2+) [PMID 2298749, 2321095, 2536303, 7588753, 8809036, 9395096 and 10 more].
- Each of SCN5A, SCNN1A, SCNN1B, SCNN1D, SCNN1G controls transport of the chemical sodium(1+) [PMID 1309946, 1325650, 7720699, 8626462, 8987816, 9037075 and 38 more].
- SLC8A1 controls transport of the chemical calcium(2+), sodium(1+) [PMID 1374913, 8021246, 12406570, 20298697, 26421717].
- Each of SNTA1, SNTB1, SNTB2 controls transport of the chemical sodium(1+).
- Found in complexes with one another: ATP1A1, ATP1A2, ATP1A3, ATP1A4, ATP1B1, ATP1B2, ATP1B3, FXYD2 [PMID 14681455, 18075585, 19542013, 21228272, 25772291, 35803952 and 1 more].
- Found in complexes with one another: ABCC8, ABCC9, KCNJ11, KCNJ8 [PMID 9182806, 9382894, 9488482, 9831708, 10194514, 14681455 and 6 more].
- Found in complexes with one another: SCN5A, SNTA1, SNTB1, SNTB2 [PMID 14681455, 19899002, 29068540].
- Found in complexes with one another: ALG10B, KCNE2, KCNH2 [PMID 10219239, 14681455].
- Found in complexes with one another: CACNA1C, CACNA2D2, CACNB1.
- Found in complexes with one another: CACNA1G, CACNA1H.
- Found in complexes with one another: DLG1, KCNA5.
- Found in complexes with one another: KCND3, KCNIP2.
- Found in complexes with one another: KCNE1, KCNQ1 [PMID 12623297, 14681455, 20974964, 25037568].
- Found in complexes with one another: KCNJ2, KCNJ4.
- Found in complexes with one another: KCNJ3, KCNJ5 [PMID 9478984, 9765280, 14681455].
- Found in complexes with one another: TPM1, TPM2.

Genes (45): ABCC8, ABCC9, ALG10B, ATP1A1, ATP1A2, ATP1A3, ATP1A4, ATP1B1, ATP1B2, ATP1B3, CACNA1C, CACNA1G, CACNA1H, CACNA2D2, CACNB1, DLG1, FXYD2, HCN4, KCNA5, KCND3, KCNE1, KCNE2, KCNH2, KCNIP2, KCNJ11, KCNJ2, KCNJ3, KCNJ4, KCNJ5, KCNJ8, KCNK1, KCNQ1, RYR2, SCN5A, SCNN1A, SCNN1B, SCNN1D, SCNN1G, SLC8A1, SNTA1, SNTB1, SNTB2, TPM1, TPM2, TRPV5
Small molecules (3): calcium(2+); potassium(1+); sodium(1+)